A KEGG reference pathway (all organisms)

Interactions and regulation:
- HSPB1 indirectly inhibits NFKB1/RELA.
- GNAQ group (GNAQ, GNA11, GNA14, GNA15) indirectly activates PLCB.
- PLCB activates PRKCA/PRKCB/PRKCG via Diacylglycerol.
- PLCB indirectly activates EHCBP via Calcium cation.
- GNAS/GNAL indirectly activates ADCY1.
- EHCP activates IL1B.
- EHCP inhibits MUC2, COL1A/COL4A, FN1 and LAMC1 group (LAMC1, LAMB1, LAMA1_2, LAMA3_5, LAMA4, LAMB2, LAMB3, LAMB4, LAMC2, LAMC3).
- IL1B activates IL1R1/IL1R2.
- IL1R1/IL1R2 indirectly activates NFKB1/RELA.
- CP112/ADH112 inhibits COL1A/COL4A and FN1.
- CP112/ADH112 inhibits Gelatine.
- HGL/LGL/IGL binds N-Acetylgalactosamine.
- N-Acetylgalactosamine indirectly activates Calcium cation.
- Phosphatidylserine binds PATMK.
- The complex of CD14 + TLR2/TLR4 indirectly activates NFKB1/RELA.
- FN1 binds IGL.
- COL1A/COL3A/COL4A binds IGL.
- ITGB2/ITGAM activates PIK3R1_2_3/PIK3CA_B_D.
- PIK3R1_2_3/PIK3CA_B_D indirectly activates Hydrogen peroxide.
- Nitric oxide inhibits EHCP and adhE.
- PRDX1 inhibits Hydrogen peroxide.
- SERPINB inhibits CTSG.
- HGL/LGL/IGL binds C8A/C8B/C8G and C9.
- EHCP inhibits IGH.

Orthologs on the map:
- phosphatidylinositol-4,5-bisphosphate 3-kinase catalytic subunit alpha/beta/delta (PIK3CA_B_D, K00922) [EC 2.7.1.153]: human PIK3CA, PIK3CB, PIK3CD, PIK3CG
- cathepsin G (CTSG, K01319) [EC 3.4.21.20]: human CTSG
- arginase (rocF, arg, K01476) [EC 3.5.3.1]: human ARG1, ARG2; budding yeast CAR1
- caspase 3 (CASP3, K02187) [EC 3.4.22.56]: human CASP3
- nuclear factor NF-kappa-B p105 subunit (NFKB1, K02580): human NFKB1
- phosphoinositide-3-kinase regulatory subunit alpha/beta/delta (PIK3R1_2_3, K02649): human P3R3URF-PIK3R3, PIK3R5, PIK3R1, PIK3R2, PIK3R3
- classical protein kinase C alpha type (PRKCA, K02677) [EC 2.7.11.13]: human PRKCA, PRKCB, PRKCG; budding yeast PKC1
- tumor necrosis factor superfamily, member 2 (TNF, TNFA, K03156): human TNF
- complement component 8 subunit alpha (C8A, K03997): human C8A
- complement component 8 subunit beta (C8B, K03998): human C8B
- complement component 8 subunit gamma (C8G, K03999): human C8G
- complement component 9 (C9, K04000): human C9
- acetaldehyde dehydrogenase / alcohol dehydrogenase (adhE, K04072) [EC 1.2.1.10, 1.1.1.1]: E. coli adhE
- protein kinase A (PKA, K04345) [EC 2.7.11.11]: human PRKACA, PRKACB, PRKACG, PRKX; budding yeast TPK1, TPK3, TPK2
- interleukin 1 receptor type I (IL1R1, CD121a, K04386): human IL1R1
- interleukin 1 receptor type II (IL1R2, CD121b, K04387): human IL1R2
- monocyte differentiation antigen CD14 (CD14, K04391): human CD14
- heat shock protein beta-1 (HSPB1, K04455): human HSPB1
- interleukin 1 beta (IL1B, K04519): human IL1B
- guanine nucleotide-binding protein G(s) subunit alpha (GNAS, K04632): human GNAS
- guanine nucleotide-binding protein G(olf) subunit alpha (GNAL, K04633): human GNAL
- guanine nucleotide-binding protein G(q) subunit alpha (GNAQ, K04634): human GNAQ
- guanine nucleotide-binding protein subunit alpha-11 (GNA11, K04635): human GNA11
- guanine nucleotide-binding protein subunit alpha-14 (GNA14, K04636): human GNA14
- guanine nucleotide-binding protein subunit alpha-15 (GNA15, K04637): human GNA15
- interferon gamma (IFNG, K04687): human IFNG
- transcription factor p65 (RELA, K04735): human RELA
- interleukin 6 (IL6, K05405): human IL6
- interleukin 12A (IL12A, K05406): human IL12A
- interleukin 12B (IL12B, K05425): human IL12B
- granulocyte-macrophage colony-stimulating factor (CSF2, GMCSF, K05427): human CSF2
- interleukin 10 (IL10, CSIF, K05443): human IL10
- C-X-C motif chemokine 1/2/3 (CXCL1_2_3, GRO, K05505): human CXCL1, CXCL2, CXCL3
- laminin, gamma 1 (LAMC1, K05635): human LAMC1
- laminin, beta 1 (LAMB1, K05636): human LAMB1
- laminin, alpha 1/2 (LAMA1_2, K05637): human LAMA1, LAMA2
- actinin alpha 1/4 (ACTN1_4, K05699): human ACTN4, ACTN1, ACTN2, ACTN3
- vinculin (VCL, K05700): human VCL
- fibronectin 1 (FN1, K05717): human FN1
- focal adhesion kinase 1 (PTK2, FAK, K05725) [EC 2.7.10.2]: human PTK2
- phosphatidylinositol phospholipase C, beta (PLCB, K05858) [EC 3.1.4.11]: human PLCB1, PLCB2, PLCB3, PLCB4
- collagen type I alpha (COL1A, K06236): human COL1A1, COL1A2, COL2A1, COL3A1, COL5A1, COL5A2, COL11A1, COL11A2, COL24A1, COL5A3, COL27A1
- collagen type IV alpha (COL4A, K06237): human COL4A1, COL4A2, COL4A3, COL4A4, COL4A5, COL4A6
- laminin, alpha 3/5 (LAMA3_5, K06240): human LAMA3, LAMA5
- laminin, alpha 4 (LAMA4, K06241): human LAMA4
- laminin, beta 2 (LAMB2, K06243): human LAMB2
- laminin, beta 3 (LAMB3, K06244): human LAMB3
- laminin, beta 4 (LAMB4, K06245): human LAMB4
- laminin, gamma 2 (LAMC2, K06246): human LAMC2
- laminin, gamma 3 (LAMC3, K06247): human LAMC3
- T-cell surface glycoprotein CD1 (CD1, K06448): human CD1A, CD1B, CD1C, CD1D, CD1E
- integrin alpha M (ITGAM, CD11b, K06461): human ITGAM
- integrin beta 2 (ITGB2, CD18, K06464): human ITGB2
- immunoglobulin heavy chain (IGH, K06856): human IGH
- Ras-related protein Rab-5A (RAB5A, K07887): human RAB5A
- Ras-related protein Rab-5B (RAB5B, K07888): human RAB5B; budding yeast YPT52
- Ras-related protein Rab-5C (RAB5C, K07889): human RAB5C
- Ras-related protein Rab-7A (RAB7A, YPT7, K07897) [EC 3.6.5.2]: human RAB7A; budding yeast YPT7
- Ras-related protein Rab-7B (RAB7B, K07898): human RAB7B
- adenylate cyclase 1 (ADCY1, K08041) [EC 4.6.1.1]: human ADCY1
- histolysain (EHCP, K08570) [EC 3.4.22.35]
- interleukin 8 (IL8, CXCL8, K10030): human CXCL8
- toll-like receptor 2 (TLR2, CD282, K10159): human TLR2
- toll-like receptor 4 (TLR4, CD284, K10160): human TLR4
- mucin-2 (MUC2, K10955): human MUC2
- nitric-oxide synthase, inducible (NOS2, K13241) [EC 1.14.13.39]: human NOS2
- peroxiredoxin 1 (PRDX1, K13279) [EC 1.11.1.24]: human PRDX1
- transforming growth factor beta-1 (TGFB1, K13375): human TGFB1
- transforming growth factor beta-2 (TGFB2, K13376): human TGFB2
- transforming growth factor beta-3 (TGFB3, K13377): human TGFB3
- serpin B (SERPINB, K13963): human SERPINB6, SERPINB9, SERPINB10, SERPINB13, SERPINB3, SERPINB4
- cysteine proteinase (CP112, K13968)
- adhesin (ADH112, K13969)
- galactose-inhibitable lectin heavy subunit (HGL, K13970)
- galactose-inhibitable lectin light subunit (LGL, K13971)
- galactose-inhibitable lectin intermediate subunit (IGL, K13972)
- pore-forming peptide ameobapore (AP, K13973)
- calcium-binding protein (EHCBP, K13974)
- phagosome-associated TMK96 (PATMK, K13975)
- p21-activated kinase (EHPAK, K13976)
- LIM domain-containing protein (EHLIMA, K13977)
- actinin-like protein (ACTNL, K13978)
- classical protein kinase C beta type (PRKCB, K19662) [EC 2.7.11.13]: human PRKCB
- classical protein kinase C gamma type (PRKCG, K19663) [EC 2.7.11.13]: human PRKCG
- collagen type III alpha (COL3A, K19720): human COL3A1
- serine-rich protein (SREHP, K23601)
- serine-threonine-isoleucine rich protein (EhSTIRP, K23602)

Compounds:
- Hydrogen peroxide (C00027)
- L-Arginine (C00062)
- Calcium cation (C00076)
- Diacylglycerol (C00165)
- Arachidonate (C00219)
- Nitric oxide (C00533)
- 3',5'-Cyclic AMP (C00575)
- Prostaglandin E2 (C00584)
- N-Acetylgalactosamine (C01074)
- D-myo-Inositol 1,4,5-trisphosphate (C01245)
- Gelatine (C01498)
- Phosphatidylserine (C02737)
- Monocyte locomotion inhibitory factor (C18287)

Name of this pathway: Amoebiasis
KEGG reference pathway map05146
Class: Human Diseases > Infectious disease: parasitic

Entamoeba histolytica, an extracellular protozoan parasite is a human pathogen that invades the intestinal epithelium. Infection occurs on ingestion of contaminated water and food. The pathogenesis of amoebiasis begins with parasite attachment and disruption of the intestinal mucus layer, followed by apoptosis of host epithelial cells. Intestinal tissue destruction causes severe dysentery and ulcerations in amoebic colitis. Several amoebic proteins such as lectins, cysteine proteineases, and amoebapores are associated with the invasion process. The parasite can cause extraintestinal infection like amoebic liver abscess by evading immune response.

Diseases:
- Amoebiasis (H00360)

Related pathways:
- Arginine and proline metabolism (map00330)
- Arachidonic acid metabolism (map00590)
- Endocytosis (map04144)
- Apoptosis (map04210)
- Focal adhesion (map04510)
- Complement and coagulation cascades (map04610)
- Antigen processing and presentation (map04612)
- Toll-like receptor signaling pathway (map04620)
- Intestinal immune network for IgA production (map04672)
- Regulation of actin cytoskeleton (map04810)

References:
- Stanley SL. Pathophysiology of amoebiasis. Trends Parasitol 17:280-5 (2001) doi:10.1016/S1471-4922(01)01903-1
- Espinosa-Cantellano M and Martinez-Palomo A. Pathogenesis of intestinal amebiasis: from molecules to disease. Clin Microbiol Rev 13:318-31 (2000) doi:10.1128/CMR.13.2.318-331.2000
- Huston CD and Petri WA Jr. Host-pathogen interaction in amebiasis and progress in vaccine development. Eur J Clin Microbiol Infect Dis 17:601-14 (1998) PMID:9832261
- Huston CD. Parasite and host contributions to the pathogenesis of amebic colitis. Trends Parasitol 20:23-6 (2004) doi:10.1016/j.pt.2003.10.013
- Campos-Rodriguezp R and Jarillo-Luna A. The pathogenicity of Entamoeba histolytica is related to the capacity of evading innate immunity. Parasite Immunol 27:1-8 (2005) doi:10.1111/j.1365-3024.2005.00743.x
- Lejeune M et al. Recent discoveries in the pathogenesis and immune response toward Entamoeba histolytica. Future Microbiol 4:105-18 (2009) doi:10.2217/17460913.4.1.105
- Carrero JC et al. The role of the secretory immune response in the infection by Entamoeba histolytica. Parasite Immunol 29:331-8 (2007) doi:10.1111/j.1365-3024.2007.00955.x
- Stanley SL Jr. Amoebiasis. Lancet 361:1025-34 (2003) doi:10.1016/S0140-6736(03)12830-9
- Stauffer W and Ravdin JI. Entamoeba histolytica: an update. Curr Opin Infect Dis 16:479-85 (2003) doi:10.1097/01.qco.0000092821.42392.ca
- Petri WA Jr et al. The bittersweet interface of parasite and host: lectin-carbohydrate interactions during human invasion by the parasite Entamoeba histolytica. Annu Rev Microbiol 56:39-64 (2002) doi:10.1146/annurev.micro.56.012302.160959
- Baxt LA and Singh U. New insights into Entamoeba histolytica pathogenesis. Curr Opin Infect Dis 21:489-94 (2008) doi:10.1097/QCO.0b013e32830ce75f
- Petri WA Jr. Pathogenesis of amebiasis. Curr Opin Microbiol 5:443-7 (2002) doi:10.1016/S1369-5274(02)00335-1
- Guo X et al. Crosstalk at the initial encounter: interplay between host defense and ameba survival strategies. Curr Opin Immunol 19:376-84 (2007) doi:10.1016/j.coi.2007.07.005
- Mortimer L and Chadee K. The immunopathogenesis of Entamoeba histolytica. Exp Parasitol 126:366-80 (2010) doi:10.1016/j.exppara.2010.03.005
- Meza I et al. The cytoskeleton of Entamoeba histolytica: structure, function, and regulation by signaling pathways. Arch Med Res 37:234-43 (2006) doi:10.1016/j.arcmed.2005.09.008
- Meza I. Extracellular matrix-induced signaling in Entamoeba histolytica: its role in invasiveness. Parasitol Today 16:23-8 (2000) doi:10.1016/S0169-4758(99)01586-0
- Stanley SL Jr and Reed SL. Microbes and microbial toxins: paradigms for microbial-mucosal interactions. VI. Entamoeba histolytica: parasite-host interactions. Am J Physiol Gastrointest Liver Physiol 280:G1049-54 (2001) doi:10.1152/ajpgi.2001.280.6.G1049
- Wong-Baeza I et al. The role of lipopeptidophosphoglycan in the immune response to Entamoeba histolytica. J Biomed Biotechnol 2010:254521 (2010) doi:10.1155/2010/254521
- PubMed ids linked to this entry: 10637584, 10756002, 11352795, 11378035, 12142490, 12160867, 12660071, 14502002, 14700586, 15813717, 16380324, 17576362, 17702556, 18725798, 19207103, 20145703, 20303955, 9832261
